Curated chemical-gene interactions, Comparative Toxicogenomics Database
Organism: Homo sapiens

Interactions in context:
- [CYP2C9 protein results in increased hydroxylation of Phenytoin] which results in increased abundance of the compound (PMID 33961833)
- Miconazole inhibits the reaction [[CYP2C9 protein results in increased hydroxylation of Phenytoin] which results in increased abundance of the compound] (PMID 33961833)
- UGT1A1 protein results in increased glucuronidation of and results in decreased activity of the compound (PMID 15855726)
- UGT1A4 protein results in increased glucuronidation of and results in decreased activity of the compound (PMID 15855726)
- UGT1A6 protein results in increased glucuronidation of and results in decreased activity of the compound (PMID 15855726)
- UGT1A9 protein results in increased glucuronidation of and results in decreased activity of the compound (PMID 15855726)
- UGT2B15 protein results in increased metabolism of the compound (PMID 7835232)

Compound: hydroxyphenytoin (MeSH C001419)
